Data on one enzyme class from the literature (BRENDA) (part 2 of 5)

Substrates and products (continued):
- phosphorylated myosin + H2O -> myosin + phosphate (from bovine stomach, P-myosin assembly is essential for SMMP activity); Gallus gallus [Sato 2001]
- phosphorylated myosin + H2O -> myosin + phosphate (from turkey gizzard); Sus scrofa, Meleagris gallopavo, Meleagris gallopavo MLCP [Etter 2001, Ikebe 1999]
- phosphorylated myosin + H2O -> myosin + phosphate (isoenzyme PP-1G dephosphorylates myosin, myosin P-light-chain and phosphorylase A at comparable rates); Oryctolagus cuniculus [Chisholm 1988]
- phosphorylated myosin + H2O -> myosin + phosphate (isoenzyme PP-1M is more active towards native myosin than PP-1G); Oryctolagus cuniculus [Chisholm 1988]
- phosphorylated myosin + H2O -> myosin + phosphate (isoenzyme PP-1M is more active towards native myosin than isolated myosin P-light-chains or phosphorylase A); Bos taurus, Oryctolagus cuniculus [Chisholm 1988]
- phosphorylated myosin + H2O -> myosin + phosphate (isoenzyme PP-2A: low activity with native myosin); Bos taurus, Oryctolagus cuniculus [Chisholm 1988]
- phosphorylated myosin + H2O -> myosin + phosphate (myosin heavy chain plays a role in the smooth muscle MLCP-myosin regulatory light chain interaction, specificity toward myosin phosphorylated at various sites of the myosin regulatory light chain RLC, role of the N-terminal region of RLC in the dephosphorylation of myosin); Meleagris gallopavo, Meleagris gallopavo MLCP [Ikebe 1999]
- phosphorylated myosin + H2O -> myosin + phosphate (only SMP-III and SMP-IV are active, SMP-I and SMP-II not); Meleagris gallopavo [Pato 1988]
- phosphorylated myosin-light chain kinase + H2O -> myosin light-chain kinase + phosphate (autophosphorylated myosin light chain kinase is a good substrate for the kinase- and myosin-associated protein phosphatase KAMPPase); Meleagris gallopavo [Sobieszek 1997]
- phosphorylated myosin-light chain kinase + H2O -> myosin light-chain kinase + phosphate (holoenzyme and isolated catalytic subunit are active, phosphorylated at 2 sites, in absence of bound calmodulin rapid dephosphorylation at both sites, in presence of bound calmodulin dephosphorylation of only one site); Meleagris gallopavo [Pato 1983]
- phosphorylated phoshorylase A + H2O -> phosphorylase A + phosphate; Homo sapiens [Muranyi 1998]
- phosphorylated phoshorylase A + H2O -> phosphorylase A + phosphate (38 kDa catalytic subunit PP1c); Meleagris gallopavo [Hirano 1997]
- phosphorylated phoshorylase A + H2O -> phosphorylase A + phosphate (PP-2A: 30fold more effective in dephosphorylating myosin P-light-chains than native myosin, 10fold more active towards myosin P-light-chains than phosphorylase A); Bos taurus, Oryctolagus cuniculus [Chisholm 1988]
- phosphorylated phoshorylase A + H2O -> phosphorylase A + phosphate (isoenzyme PP-1G dephosphorylates myosin, myosin P-light-chains and phosphorylase A at comparable rates); Oryctolagus cuniculus [Chisholm 1988]
- phosphorylated phoshorylase A + H2O -> phosphorylase A + phosphate (isoenzyme PP-1M is more active towards native myosin than isolated myosin P-light-chains or phosphorylase A); Bos taurus, Oryctolagus cuniculus [Chisholm 1988]
- phosphorylated phoshorylase B + H2O -> phosphorylase B + phosphate (myosin-associated PP-1M); Homo sapiens [Essler 1998]
- phosphorylated phosphorylase kinase + H2O -> phosphorylase kinase + phosphate (the 130 kDa subunit and the 20 kDa subunit suppress activity of the catalytic subunit towards phosphorylase A and glycogen synthase); Gallus gallus, Gallus gallus PP-1 [Alessi 1992]
- radixin + H2O -> ?; Homo sapiens [Kim 2012]
- regulatory myosin light-chain phosphate + H2O -> regulatory myosin light-chain + phosphate; Rattus norvegicus, Rattus norvegicus Sprague-Dawley [Jeon 2007]

Metals and ions:
- Mg2+ (activates at 0.0085 mM); Physarum polycephalum [Okada 2010]
- Mg2+ (required by enzyme SMP-II); Meleagris gallopavo [Pato 1988]
- Mn2+ (highly activating at 0.0016 mM); Physarum polycephalum [Okada 2010]

Activators (+):
- C-terminal leucine-zipper of MYPT 1 subunit is required for cGMP-mediated activation of enzyme; Rattus norvegicus [Payne 2006]
- P-myosin assembly is essential for SMMP activity; Gallus gallus [Sato 2001]
- rhoA kinase 1 and rhoA kinase 2 isoforms both regulate MLCP phosphorylation; Rattus norvegicus [Wang 2009]
- telokin facilitates the dissociation of the phosphatase or its catalytic subunit from myosin light chain kinase oligomers increasing the MLCPase activity of the multienzyme complex, but no effect on the activity of the purified MLCPase holoenzyme or its catalytic subunit; Meleagris gallopavo [Sobieszek 1997]
- the activity of the catalytic subunit of MLCP, CSbeta, towards myosin depends on its associated regulatory subunit, namely myosin PPase targeting subunit 1, MYPT1; Homo sapiens [Kim 2012]
- KCl (in organ culture); Oryctolagus cuniculus [Azam 2007]
- p116Rip (RhoA-binding protein, activates enzyme activity of the holoenzyme due to binding to MYPT 1 targeting subunit. Activation is specific to myosin as substrate); Rattus norvegicus [Koga 2005]
- sodium nitroprusside (nitrovasodilator, increases MLCP activity in intact carotid media, mechanism); Sus scrofa [Etter 2001]
- type I cGMP-dependent protein kinase; Homo sapiens [Ogut 2008]
- U46619 (thromboxane A2 analogue at 10-7 mol/L, increases phosphorylation of MYPT1 and regulatory myosin light-chain); Rattus norvegicus [Jeon 2007]

Inhibitors (-):
- MLCP holoenzyme is inhibited by binding of 14-3-3beta protein to MYPT1, 14-3-3beta protein diminishes the binding between MYPT1 and myosin II, and abolishes MYPT1 localization at stress fibers; Rattus norvegicus [Koga 2007]
- MLCP inhibition may occur through RhoA/Rhokinase and/or protein kinase C with phosphorylation of myosin phosphatase targeting subunit-1 and protein kinase C-potentiated phosphatase inhibitor (CPI-17), respectively; Homo sapiens [Mizuno 2008]
- elevation of cAMP and maximal cAMP-dependent protein kinase activation cause a 50% reduction in myosin II regulatory light chain phosphorylation and a 35% drop in isometric tension; Bos taurus [Goeckeler 2005]
- forskolin, the phosphoinositide 3-kinase inhibitor 2-(4-morpholinyl)-8-phenyl-4H-1-benzopyran-4-one, LY 294002, and the Rho kinase inhibitor (R)-(+)-trans-N-(4-pyridyl)-4-(1-aminoethyl)-cyclohexanecarboxamide, Y27632, inhibit KCl-induced contraction in organ culture; Oryctolagus cuniculus [Azam 2007]
- increases in the ionic strength inhibit SMMP activity; Gallus gallus [Sato 2001]
- inhibition of MLC phosphatase by either the catalytic subunit of MLC phosphatase, CS1beta, or myosin PPase targeting subunit 1, MYPT1, siRNA-based depletion results in significant attenuation of purine nucleotide (ATP and adenosine)-induced EC barrier enhancement; Homo sapiens [Kim 2012]
- inhibitory effect of several truncation mutants of the 130 kDa subunit M130 on the activity of the catalytic subunit PP1c, IC50 values; Gallus gallus, Meleagris gallopavo [Hirano 1997]
- phosphorylation at Thr-695 of the MLCP regulatory subunit MYPT1 inhibits MLCP activity; Oryctolagus cuniculus [Kitazawa 2003]
- phosphorylation of myosin phosphatase targeting subunit on Thr696 and Thr853 (inhibitory sites) results in inhibition; Homo sapiens [Khromov 2009]
- phosphorylation of the myosin-binding subunit of MLCP at Thr-641 inhibits MLCP activity; Oryctolagus cuniculus [Niiro 2003]
- phosphorylation on Thr695 and Thr850 (inhibitory sites) result in inhibition; Homo sapiens [Kiss 2008]
- pulmonary hypertension down-regulates pulmonary vascular MLCP expression; Ovis aries [Belik 1998]
- relaxation of submaximally contracted mouse arteries with urocortin results in a decrease in phosphorylation of myosin light chain S19 by 60% and of enzyme regulatory subunit T696 and T850 by 28 and 52%, resp. Effect of urocortin is blocked by Rp-8-CPT-cAMPS and mimicked by Sp-5,6-DCl-cBIMPS; Mus musculus [Lubomirov 2006]
- two major ROK phosphorylation sites, Thr697 and Thr855, on MYPT1 elicit MLCP inhibition. Phosphorylation of both sites inhibits MLCP activity. MYPT1-T855 phosphorylation may also interfere with the binding of MYPT1 to myosin; Rattus norvegicus [Cole 2011]
- (S)-2-methyl-1-[(4-methyl-5-isoquinolinyl)sulfonyl]-hexahydro-1H-1,4-diazepine (H-1152, 0.0003 mM produces a strong inhibition of basal MYPT1-pT853 by nearly 75%, KCl produces an approximate 1.75-2fold increase in MYPT1-pT853 in the presence and absence of H-1152); Oryctolagus cuniculus [Ratz 2009]
- 14-3-3beta protein (70% inhibition in the presence of 0.5 mM 14-3-3beta, dissociates MLCP from myosin II); Rattus norvegicus [Koga 2007]
- acidic phospholipid (interaction of enzyme with acidic phospholipids inhibits activity toward phosphorylated myosin); Gallus gallus [Ito 1997]
- ADP (SMP-I, catalytic subunit is more sensitive than holoenzyme); Meleagris gallopavo [Pato 1983]
- AMP (SMP-I, catalytic subunit is more sensitive than holoenzyme); Meleagris gallopavo [Pato 1983]
- arachidonic acid (inhibits SMPP-1M, dissociates the catalytic subunit from the native holoenzyme, inhibits the regulatory action of the 110 kDa/21 kDa subunit complex on the catalytic subunit PP1C activity, the C-terminal half of the 110 kDa subunit is required for inhibition); Sus scrofa [Gailly 1996]
- ATP (SMP-I, catalytic subunit is more sensitive than holoenzyme); Meleagris gallopavo [Pato 1983]
- ATP (enzyme SMP-IV is less sensitive than the other enzymes); Meleagris gallopavo [Pato 1988]
- Ca2+ (inhibits at 0.01 mM); Physarum polycephalum [Okada 2010]
- Ca2+ (partial inhibition of SMP-I, only with myosin light chain as substrate); Meleagris gallopavo [Pato 1983]
- calyculin; Rattus norvegicus [Tomasek 2006]
- calyculin (type 1 and type 2A phosphatase inhibitor, inhibits MLCPPase); Homo sapiens [Parizi 2000]
- CPI-17 (17-kDa protein kinase C-dependent MLCP inhibitor); Oryctolagus cuniculus [Ratz 2009]
- CPI-17 (specific inhibitor predominantly expressed in smooth muscles and neurons, phosphorylation of CPI-17 at Thr38 is necessary and sufficient to convert the protein into a potent inhibitor of myosin phosphatase); Sus scrofa [Eto 2007]
- dephosphorylated myosin light chain (SMP-I, product inhibition); Meleagris gallopavo [Pato 1983]
- diphosphate (SMP-I, catalytic subunit is more sensitive than holoenzyme, most potent inhibitor among the phosphate analogs); Meleagris gallopavo [Pato 1983]
- diphosphate (enzyme SMP-IV is less sensitive than the other enzymes); Meleagris gallopavo [Pato 1988]
- flavone (inhibits U46619-induced regulatory myosin light-chain phosphorylation); Rattus norvegicus [Jeon 2007]
- fragment 654-880 of human myosin phosphatase targeting subunit GST-fusion; Sus scrofa [Khromov 2009]
- fragment 697-880 of human myosin phosphatase targeting subunit GST-fusion; Sus scrofa [Khromov 2009]
- glycerol (inhibits SMMP activity, dissociates P-myosin primarily into an extended conformation); Gallus gallus [Sato 2001]
- KCl (at high concentrations); Meleagris gallopavo [Pato 1983]
- Mg2+ (above 5 mM); Gallus gallus [Sato 2001]
- Mg2+ (partial inhibition of SMP-I, only with myosin light chain as substrate); Meleagris gallopavo [Pato 1983]
- MgATP2- (inhibits SMMP activity towards P-myosin, disassembles P-myosin mostly into a folded conformation); Gallus gallus [Sato 2001]
- microcystin; Rattus norvegicus [Cole 2011]
- Mn2+ (at 1 mM inhibitory effect); Homo sapiens [Khasnis 2014]
- NaF (at high concentrations); Meleagris gallopavo [Pato 1983]
- NaF (enzyme SMP-IV is less sensitive than the other enzymes); Meleagris gallopavo [Pato 1988]
- okadaic acid; Homo sapiens [Khasnis 2014]
- okadaic acid (0.005 mM, more than 90% inhibition); Gallus gallus [Schmidt 1995]
- okadaic acid (at 1 nM almost complete inhibition of PP-2A); Homo sapiens [Muranyi 1998]
- okadaic acid (at 1 nM almost complete inhibition of PP-2A; PP-1: 0.001 mM, 88% inhibition); Sus scrofa [Etter 2001]
- okadaic acid (more potent inhibitor of type 2A phosphatase than of type 1 phosphatase); Homo sapiens [Parizi 2000]
- okadaic acid (potent inhibitor of PP-1 and PP-2A); Gallus gallus [Ito 1997]
- phosphate (SMP-I, holoenzyme and catalytic subunit, product inhibition); Meleagris gallopavo [Pato 1983]
- phosphatidic acid (most effective inhibitor among acidic phospholipids, followed by phosphatidylserine and phosphatidylinositol, phosphorylated myosin as substrate); Gallus gallus [Ito 1997]
- phosphatidylinositol (phosphatidic acid is the most effective inhibitor among acidic phospholipids, followed by phosphatidylserine and phosphatidylinositol, phosphorylated myosin as substrate); Gallus gallus [Ito 1997]
- phosphatidylserine (phosphatidic acid is the most effective inhibitor among acidic phospholipids, followed by phosphatidylserine and phosphatidylinositol, phosphorylated myosin as substrate); Gallus gallus [Ito 1997]
- phospho-CPI-17; Sus scrofa [Etter 2001]
- phospho-CPI-17 (MLCP inhibitor protein, phosphorylation at Thr-38 of CPI-17 results in inhibition of MLCP activity); Oryctolagus cuniculus [Kitazawa 2003]
- phospho-CPI-17 (MLCP inhibitor protein, phosphorylation at Thr-38 of CPI-17 results in inhibition of MLCP activity; Rho kinase and protein kinase C phosphorylate CPI-17 at Thr-38, CPI-17 phosphorylation plays a role in MLCP regulation); Oryctolagus cuniculus [Niiro 2003]
- Rho/Rho kinase (Rho/Rho kinase-mediated inhibition of MLCPPase); Homo sapiens [Parizi 2000]
- Rho/Rho kinase (activated by thrombin to inactivate PP-1M); Homo sapiens [Essler 1998]
- smoothelin-like 1 protein (originally called CHASM (calponin homology-associated smooth muscle), 55% inhibition at 0.0025 mM, 75% inhibition at up to 0.02 mM); Oryctolagus cuniculus [Borman 2009]
- tautomycetin (type 1 phosphatase inhibitor); Rattus norvegicus [Lu 2008]
- tautomycin (PP-1M inhibitor); Homo sapiens [Essler 1998]
- thrombin (activates Rho/Rho kinase to inactivate PP-1M); Homo sapiens [Essler 1998]

Ki:
- 0.0115 mM for dephosphorylated myosin light chain (pH 7, 30°C, SMP-I); Meleagris gallopavo [Pato 1983]
- 1.5 mM for phosphate (pH 7, 30°C, SMP-I); Meleagris gallopavo [Pato 1983]

IC50:
- 0.0000011 mM for phosphorylated fragment 654-880 of human myosin phosphatase targeting subunit GST-fusion; Sus scrofa [Khromov 2009]
- 0.00006 mM for phosphorylated fragment 697-880 of human myosin phosphatase targeting subunit GST-fusion; Sus scrofa [Khromov 2009]
- 0.0014 mM for unphosphorylated fragment 654-880 of human myosin phosphatase targeting subunit GST-fusion; Sus scrofa [Khromov 2009]
- 0.0061 mM for unphosphorylated fragment 697-880 of human myosin phosphatase targeting subunit GST-fusion; Sus scrofa [Khromov 2009]

KM:
- 0.00045 mM for Phosphorylated myosin (at a ionic strength of 0.15 M); Gallus gallus [Sato 2001]
- 0.00103 mM for myosin light-chain phosphate (smooth muscle, type 1 protein phosphatase delta and MYPT1); Mammalia [Okamoto 2006]
- 0.00136 mM for myosin light-chain phosphate (smooth muscle, type 1 protein phosphatase delta and MYPT2); Mammalia [Okamoto 2006]
- 0.0015 mM for myosin light-chain (pH 7, 30°C, enzyme SMP-IV); Meleagris gallopavo [Pato 1988]
- 0.0024 mM for Phosphorylated myosin (at a ionic strength of 0.15 M, in the presence of 0.1 mM MgATP); Gallus gallus [Sato 2001]
- 0.00394 mM for myosin light-chain phosphate (smooth muscle, type 1 protein phosphatase delta only); Mammalia [Okamoto 2006]
- 0.00502 mM for myosin light-chain phosphate (cardiac muscle, type 1 protein phosphatase delta and MYPT1); Mammalia [Okamoto 2006]
- 0.00551 mM for myosin light-chain phosphate (cardiac muscle, type 1 protein phosphatase delta and MYPT2); Mammalia [Okamoto 2006]
- 0.0059 mM for heavy meromyosin (pH 7, 30°C, enzyme SMP-IV); Meleagris gallopavo [Pato 1988]
- 0.01 mM for [myosin light-chain] phosphate (pH 7.6, temperature not specified in the publication); Physarum polycephalum [Okada 2010]
- 0.01 mM for myosin light-chain (pH 7, 30°C, SMP-I holoenzyme); Meleagris gallopavo [Pato 1983]
- 0.01117 mM for myosin light-chain phosphate (cardiac muscle, type 1 protein phosphatase delta only); Mammalia [Okamoto 2006]
- 0.05 mM for myosin light-chain (pH 7, 30°C, catalytic subunit of SMP-I); Meleagris gallopavo [Pato 1983]

Specific activity:
- dephosphorylation activity of myosin phosphatase immunoprecipitated from the apoptotic cells is lower than that from nonapoptotic control cells; Homo sapiens [Iwasaki 2013]
- 0.00085 µmol/min/mg (in virgin rats); Rattus norvegicus [Lu 2008]
- 0.00102 µmol/min/mg (in pregnant rats with hypertension); Rattus norvegicus [Lu 2008]
- 0.00121 µmol/min/mg (in pregnant rats); Rattus norvegicus [Lu 2008]
- 0.028 µmol/min/mg (purified enzyme, pH 7.6, temperature not specified in the publication); Physarum polycephalum [Okada 2010]
- 1.6 µmol/min/mg (pH 7, 30°C, myosin light-chain, enzyme SMP-IV); Meleagris gallopavo [Pato 1988]
- 1.84 µmol/min/mg (pH 7, 30°C, heavy meromyosin, enzyme SMP-IV); Meleagris gallopavo [Pato 1988]
- 4-7.7 µmol/min/mg (pH 7, 30°C, myosin light-chain, enzyme SMP-I); Meleagris gallopavo [Pato 1983]

Function:
- myosin II association with actin, which triggers contraction, is regulated by orchestrated waves of phosphorylation/dephosphorylation of the myosin regulatory light chain. Dephosphorylation is mediated by myosin phosphatase; Homo sapiens [Scotto-Lavino 2010]
- regulation of the enzyme involving ERM proteins ezrin, radixin, moesin, and isozymes of myosin PPase targeting subunit 1, MYPT1, overview; Homo sapiens [Kim 2012]
- smooth muscle myosin light chain phosphatase, MLCP, consists of three proteins, the catalytic PP1c-delta phosphatase, the MYPT1 targeting subunit, and M20 protein. Binding of PP1c-delta to MYPT1 occurs via a RVXF motif immediately adjacent to a series of ankyrin repeats that are implicated in protein-protein interactions. Myosin binding may occur over a region at the C-terminus that contains one of the two major ROK phosphorylation sites, T697 and T855. MYPT1 is a substrate for phosphorylation by several serine/threonine kinases that modulate MLCP activity and/or alter myosin binding. MYPT1 has three essential functions: (i) to confer myosin substrate specificity to the complex, (ii) to enhance the specific activity of PP1c-delta in dephosphorylating phospho-LC20, and (iii) to provide a means by which MLCP activity can be regulated by a variety of stimuli; Rattus norvegicus [Cole 2011]
- malfunction (Morpholino knock-down of ppp1cba and ppp1cbb results in severe defects in morphogenetic cell movements during gastrulation through loss of myosin phosphatase function); Danio rerio [Jayashankar 2013]
- malfunction (a loss-of-function mutation of flapwing, which encodes the catalytic subunit of protein phosphatase 1beta, disrupts oocyte polarization. Proliferation and differentiation of the posterior follicle cells are affected by FP41, also FP41 mutation disrupts cell differentiation and Notch signaling of the cells. Excessive myosin activity in the posterior follicle cells causes oocyte mispolarization and defective Notch signaling and endocytosis in the posterior follicle cells, phenotype, detailed overview. The Notch intracellular domain can rescue the Notch signaling phenotype, but not the oocyte polarity phenotype of flwFP41 mutant cells); Drosophila melanogaster [Sun 2011]
- malfunction (deletion of MYPT1 in vascular smooth muscle enhances RLC (myosin regulatory light chain) phosphorylation and contractile activity, which may contribute to the development of hypertension in vivo); Mus musculus [Qiao 2014]
- malfunction (enzyme domain MYPT mutation, MEL-11, causes cytokinesis failure); Homo sapiens [Matsumura 2011]
- malfunction (knockdown of MYPT1 does not cause apoptosis in normal HeLa cells but the percentage of TNF/CHX-induced apoptotic cells is increased in MYPT1-depleted cells); Homo sapiens [Iwasaki 2013]
- metabolism (phosphorylation of MYPT1 is a major mechanism of MLCP regulation, but protein-protein interactions may also be important. Ca2+-dependent and Rho-associated kinase-mediated regulation of myosin light chain kinase and myosin light chain phosphatase, respectively, in the arterial myogenic response, molecular mechanisms, overview); Rattus norvegicus [Cole 2011]
- myosin light chain phosphatase is regulated by phosphorylation of the catalytic subunit, the heart-specific small subunit, hHS-M21, plays a role in the regulation by phosphorylation, molecular mechanism, overview. Two isoforms of hHSM21, hHS-M21Aand hHS-M21B, preferentially bound the C-terminal one-third region of MYPT1 and MYPT2, respectively. Amino acid substitutions at a phosphorylation site of MYPT1, Ser852, impaired the binding of MYPT1 and hHS-M21. The hHS-M21 increases the phosphorylation level of MYPT1 at Thr696, which is attenuated by Rho-associated kinase, ROCK, inhibitors and small interfering RNAs for Rho-associated kinase; Homo sapiens [Shichi 2010]
- physiological function (MLCP is directly and critically involved in endothelial cell barrier regulation, enhancement, and protection, with involvement of catalytic enzyme subunit CS1beta in the endothelial cell barrier enhancement induced by extracellular purines); Homo sapiens [Kim 2012]
- physiological function (PP1beta, by regulating myosin activity, controls the generation of the oocyte polarizing signal, it is essential for dephosphorylation and inactivation of the non-muscle myosin II light chain encoded by spaghetti squash. PP1beta regulates the membrane levels of apical complexes in the posterior follicle cells); Drosophila melanogaster [Sun 2011]
- physiological function (Par-1 (cell polarity protein) binds to myosin phosphatase and phosphorylates it at a known inactivating site. Par-1 thus promotes phosphorylated myosin regulatory light chain, thereby increasing Myo-II activity); Drosophila melanogaster [Majumder 2012]
- physiological function (Rho family G-proteinRac1 inhibits the activity of myosin light chain phosphatase MLCP through a phosphatase that targets MYPT1 and specific inhibitor CPI-17 rather than through the RhoA-Rho dependent kinase (ROCK) pathway. Rac1 inhibition decreases agonist-induced increase in myosin light chain phosphorylation); Rattus norvegicus [Shibata 2015]
- physiological function (differences in MYPT1 exon 24 isoforms, endothelial nitric oxide synthase eNOS, and potassium ion channel Kir2.1 distinguish epicardial arteries and resistance coronary arterioles. MYPT1 isoforms are distinct in the epicardial arteries (exon 24 -/leucine zipper +) and resistance arterioles (exon 24 +/leucine zipper -) and unchanged by exercise training or coronary occlusion. MYPT1, CPI-17 and PDE5 mRNA levels are not different between arteries and arterioles while Kir2.1 and eNOS are 6.6fold and 3.9fold higher in the arterioles); Sus scrofa [Zheng 2015]
- physiological function (myosin light-chain phosphatase subunit flapwing (flw) is a key regulator of basal myosin oscillations and cell contractions underlying egg chamber elongation. Flw expression decreases specifically on the basal side of follicle cells at the onset of contraction and flw controls the initiation and periodicity of basal actomyosin oscillations); Drosophila melanogaster [Valencia-Exposito 2016]
- physiological function (myosin phosphatase is required for contractile ring disassembly at the end of cytokinesis, it is involved in the assembly of ring canals derived from incomplete cytokinesis and function as intracellular bridges between nurse cells, thereby allowing cytoplasmic flow from nurse cells to oocytes. Myosin phosphatase must be temporally controlled during cytokinesis: it is first inactivated for the activation of a contractile ring at the initial stage of cytokinesis and then inactivated for the disassembly of the contractile ring); Homo sapiens [Matsumura 2011]
- physiological function (phosphorylation of MYPT1 residue T694, but not T852, is a primary mechanism contributing to inhibition of myosin light chain phosphatase activity and enhancement of myosin regulatory light chain phosphorylation in vivo. Smooth muscles containing the T694A mutation show a significant reduction of force along with reduced myosin regulatory light chain phosphorylation. The contractile responses of the T694A mutant smooth muscle are independent of RhoA-associated protein kinase ROCK activation); Mus musculus [Chen 2015]
- physiological function (physiological roles of myosin light chain kinase, MLCK, activation and myosin light chain phosphatase, MLCP, inhibition in the myogenic response, MLCP inhibition may also be required to slow the rate of LC20 dephosphorylation, mechanism, overview); Rattus norvegicus [Cole 2011]

Enzyme: EC 3.1.3.53: [myosin-light-chain] phosphatase.

References:
[Sobieszek 1997] Sobieszek, A.; Borkowski, J.; Babiychuk, V.S. Purification and characterization of a smooth muscle myosin light chain kinase-phosphatase complex (1997), J. Biol. Chem., 272, 7034-7041.
[Pato 1983] Pato, M.D.; Adelstein, R.S. Purification and characterization of a multisubunit phosphatase from turkey gizzard smooth muscle. The effect of calmodulin binding to myosin light chain kinase on dephosphorylation (1983), J. Biol. Chem., 258, 7047-7054.
[Pato 1988] Pato, M.D.; Kerc, E. Purification of smooth muscle myosin phosphatase from turkey gizzard (1988), Methods Enzymol., 159, 446-453.
[Chisholm 1988] Chisholm, A.A.K.; Cohen, P. The myosin-bound form of protein phosphatase 1 (PP-1M) is the enzyme that dephosphorylates native myosin in skeletal and cardiac muscles (1988), Biochim. Biophys. Acta, 971, 163-169.
[Alessi 1992] Alessi, D.; MacDougall, L.K.; Sola, M.M.; Ikebe, M.; Cohen, P. The control of protein phosphatase-1 by targetting subunits. The major myosin phosphatase in avian smooth muscle is a novel form of protein phosphatase-1 (1992), Eur. J. Biochem., 210, 1023-1035.
[Sato 2001] Sato, O.; Ogawa, Y. Myosin assembly critical for the enzyme activity of smooth muscle myosin phosphatase: Effects of MgATP, ionic strength, and Mg2+ (2001), J. Biochem., 129, 881-889.
[Schmidt 1995] Schmidt, U.S.; Troschka, M.; Pfitzer, G. The variable coupling between force and myosin light chain phosphorylation in Triton-skinned chicken gizzard fibre bundles: Role of myosin light chain phosphatase (1995), Pflugers Arch., 429, 708-715.
[Kitazawa 2003] Kitazawa, T.; Eto, M.; Woodsome, T.P.; Khalequzzaman, M. Phosphorylation of the myosin phosphatase targeting subunit and CPI-17 during Ca2+ sensitization in rabbit smooth muscle (2003), J. Physiol., 546, 879-889.
[Ito 1997] Ito, M.; Feng, J.; Tsujino, S.; Inagaki, N.; Inagaki, M.; Tanaka, J.; Ichikawa, K.; Hartshorne, D.J.; Nakano, T. Interaction of smooth muscle myosin phosphatase with phospholipids (1997), Biochemistry, 36, 7607-7614.
[Gailly 1996] Gailly, P.; Wu, X.; Haystead, T.A.J.; Somlyo, A.P.; Cohen, P.T.W.; Cohen, P.; Somlyo, A.V. Regions of the 110-kDa regulatory subunit M110 required for regulation of myosin-light-chain-phosphatase activity in smooth muscle (1996), Eur. J. Biochem., 239, 326-332.
[Belik 1998] Belik, J.; Majumdar, R.; Fabris, V.E.; Kerc, E.; Pato, M.D. Myosin light chain phosphatase and kinase abnormalities in fetal sheep pulmonary hypertension (1998), Pediatr. Res., 43, 57-61.
[Etter 2001] Etter, E.F.; Eto, M.; Wardle, R.L.; Brautigan, D.L.; Murphy, R.A. Activation of myosin light chain phosphatase in intact arterial smooth muscle during nitric oxide-induced relaxation (2001), J. Biol. Chem., 276, 34681-34685.
[Ikebe 1999] Ikebe, R.; Reardon, S.; Mitsui, T.; Ikebe, M. Role of the N-terminal region of the regulatory light chain in the dephosphorylation of myosin by myosin light chain phosphatase (1999), J. Biol. Chem., 274, 30122-30126.
[Muranyi 1998] Muranyi, A.; Erdodi, F.; Ito, M.; Gergely, P.; Hartshorne, D.J. Identification and localization of myosin phosphatase in human platelets (1998), Biochem. J., 330, 225-231.
[Niiro 2003] Niiro, N.; Koga, Y.; Ikebe, M. Agonist-induced changes in the phosphorylation of the myosin-binding subunit of myosin light chain phosphatase and CPI17, two regulatory factors of myosin light chain phosphatase, in smooth muscle (2003), Biochem. J., 369, 117-128.
[Essler 1998] Essler, M.; Amano, M.; Kruse, H.J.; Kaibuchi, K.; Weber, P.C.; Aepfelbacher, M. Thrombin inactivates myosin light chain phosphatase via Rho and its target Rho kinase in human endothelial cells (1998), J. Biol. Chem., 273, 21867-21874.
[Hirano 1997] Hirano, K.; Phan, B.C.; Hartshorne, D.J. Interactions of the subunits of smooth muscle myosin phosphatase (1997), J. Biol. Chem., 272, 3683-3688.
[Parizi 2000] Parizi, M.; Howard, E.W.; Tomasek, J.J. Regulation of LPA-promoted myofibroblast contraction: Role of Rho, myosin light chain kinase, and myosin light chain phosphatase (2000), Exp. Cell Res., 254, 210-220.
[Lubomirov 2006] Lubomirov, L.T.; Reimann, K.; Metzler, D.; Hasse, V.; Stehle, R.; Ito, M.; Hartshorne, D.J.; Gagov, H.; Pfitzer, G.; Schubert, R. Urocortin-induced decrease in Ca2+ sensitivity of contraction in mouse tail arteries is attributable to cAMP-dependent dephosphorylation of MYPT1 and activation of myosin light chain phosphatase (2006), Circ. Res., 98, 1159-1167.
[Goeckeler 2005] Goeckeler, Z.M.; Wysolmerski, R.B. Myosin phosphatase and cofilin mediate cAMP/cAMP-dependent protein kinase-induced decline in endothelial cell isometric tension and myosin II regulatory light chain phosphorylation (2005), J. Biol. Chem., 280, 33083-33095.
[Koga 2005] Koga, Y.; Ikebe, M. p116Rip decreases myosin II phosphorylation by activating myosin light chain phosphatase and by inactivating RhoA (2005), J. Biol. Chem., 280, 4983-4991.
[Payne 2006] Payne, M.C.; Zhang, H.Y.; Prosdocimo, T.; Joyce, K.M.; Koga, Y.; Ikebe, M.; Fisher, S.A. Myosin phosphatase isoform switching in vascular smooth muscle development (2006), J. Mol. Cell. Cardiol., 40, 274-282.
[Lu 2008] Lu, Y.; Zhang, H.; Gokina, N.I.; Mandala, M.; Sato, O.; Ikebe, M.; Osol, G.; Fisher, S.A. Uterine artery myosin phosphatase isoform switching and increased sensitivity to SNP in a rat L-NAME model of hypertension of pregnancy (2008), Am. J. Physiol. Cell Physiol., 294, C564-C571.
[Okamoto 2006] Okamoto, R.; Kato, T.; Mizoguchi, A.; Takahashi, N.; Nakakuki, T.; Mizutani, H.; Isaka, N.; Imanaka-Yoshida, K.; Kaibuchi, K.; Lu, Z.; Mabuchi, K.; Tao, T.; Hartshorne, D.J.; Nakano, T.; Ito, M. Characterization and function of MYPT2, a target subunit of myosin phosphatase in heart (2006), Cell. Signal., 18, 1408-1416.
[Jeon 2007] Jeon, S.B.; Kim, G.; Kim, J.I.; Seok, Y.M.; Kim, S.H.; Suk, K.; Shin, H.M.; Lee, Y.H.; Kim, I.K. Flavone inhibits vascular contraction by decreasing phosphorylation of the myosin phosphatase target subunit (2007), Clin. Exp. Pharmacol. Physiol., 34, 1116-1120.
[Azam 2007] Azam, M.A.; Yoshioka, K.; Ohkura, S.; Takuwa, N.; Sugimoto, N.; Sato, K.; Takuwa, Y. Ca2+-independent, inhibitory effects of cyclic adenosine 5-monophosphate on Ca2+ regulation of phosphoinositide 3-kinase C2alpha, Rho, and myosin phosphatase in vascular smooth muscle (2007), J. Pharmacol. Exp. Ther., 320, 907-916.
[Koga 2007] Koga, Y.; Ikebe, M. A novel regulatory mechanism of myosin light chain phosphorylation via binding of 14-3-3 to myosin phosphatase (2007), Mol. Biol. Cell, 19, 1062-1071.
[Eto 2007] Eto, M.; Kitazawa, T.; Matsuzawa, F.; Aikawa, S.; Kirkbride, J.A.; Isozumi, N.; Nishimura, Y.; Brautigan, D.L.; Ohki, S. Phosphorylation-induced conformational switching of CPI-17 produces a potent myosin phosphatase inhibitor (2007), Structure, 15, 1591-1602.
[Tomasek 2006] Tomasek, J.J.; Vaughan, M.B.; Kropp, B.P.; Gabbiani, G.; Martin, M.D.; Haaksma, C.J.; Hinz, B. Contraction of myofibroblasts in granulation tissue is dependent on Rho/Rho kinase/myosin light chain phosphatase activity (2006), Wound Repair Regen., 14, 313-320.
[Mizuno 2008] Mizuno, Y.; Isotani, E.; Huang, J.; Ding, H.; Stull, J.T.; Kamm, K.E. Myosin light chain kinase activation and calcium sensitization in smooth muscle in vivo (2008), Am. J. Physiol. Cell Physiol., 295, C358-C364.
[Wang 2009] Wang, Y.; Zheng, X.R.; Riddick, N.; Bryden, M.; Baur, W.; Zhang, X.; Surks, H.K. ROCK isoform regulation of myosin phosphatase and contractility in vascular smooth muscle cells (2009), Circ. Res., 104, 531-540.
[Ogut 2008] Ogut, O.; Brozovich, F.V. The potential role of MLC phosphatase and MAPK signalling in the pathogenesis of vascular dysfunction in heart failure (2008), J. Cell. Mol. Med., 12, 2158-2164.
[Ratz 2009] Ratz, P.H.; Miner, A.S. Role of protein kinase Czeta and calcium entry in KCl-induced vascular smooth muscle calcium sensitization and feedback control of cellular calcium levels (2009), J. Pharmacol. Exp. Ther., 328, 399-408.
[Borman 2009] Borman, M.A.; Freed, T.A.; Haystead, T.A.; Macdonald, J.A. The role of the calponin homology domain of smoothelin-like 1 (SMTNL1) in myosin phosphatase inhibition and smooth muscle contraction (2009), Mol. Cell. Biochem., 327, 93-100.
[Kiss 2008] Kiss, A.; Lontay, B.; Becsi, B.; Markasz, L.; Olah, E.; Gergely, P.; Erdodi, F. Myosin phosphatase interacts with and dephosphorylates the retinoblastoma protein in THP-1 leukemic cells: its inhibition is involved in the attenuation of daunorubicin-induced cell death by calyculin-A (2008), Cell. Signal., 20, 2059-2070.
[Khromov 2009] Khromov, A.; Choudhury, N.; Stevenson, A.S.; Somlyo, A.V.; Eto, M. Phosphorylation-dependent autoinhibition of myosin light chain phosphatase accounts for Ca2+ sensitization force of smooth muscle contraction (2009), J. Biol. Chem., 284, 21569-21579.
[Cole 2011] Cole, W.C.; Welsh, D.G. Role of myosin light chain kinase and myosin light chain phosphatase in the resistance arterial myogenic response to intravascular pressure (2011), Arch. Biochem. Biophys., 510, 160-173.
[Matsumura 2011] Matsumura, F.; Yamakita, Y.; Yamashiro, S. Myosin light chain kinases and phosphatase in mitosis and cytokinesis (2011), Arch. Biochem. Biophys., 510, 76-82.
[Okada 2010] Okada, C.; Nakamura, A.; Tomioka, S.; Kohama, K.; Kaneko, T.S. Purification and characterization of the plasmodial phosphatase that hydrolyses the phosphorylated light chain of Physarum myosin II from Physarum polycephalum (2010), Cell Biol. Int., 34, 827-835.
[Sun 2011] Sun, Y.; Yan, Y.; Denef, N.; Schuepbach, T. Regulation of somatic myosin activity by protein phosphatase 1beta controls Drosophila oocyte polarization (2011), Development, 138, 1991-2001.
[Shichi 2010] Shichi, D.; Arimura, T.; Ishikawa, T.; Kimura, A. Heart-specific small subunit of myosin light chain phosphatase activates rho-associated kinase and regulates phosphorylation of myosin phosphatase target subunit 1 (2010), J. Biol. Chem., 285, 33680-33690.
[Scotto-Lavino 2010] Scotto-Lavino, E.; Garcia-Diaz, M.; Du, G.; Frohman, M.A. Basis for the isoform-specific interaction of myosin phosphatase subunits protein phosphatase 1c beta and myosin phosphatase targeting subunit 1 (2010), J. Biol. Chem., 285, 6419-6424.
[Kim 2012] Kim, K.M.; Csortos, C.; Czikora, I.; Fulton, D.; Umapathy, N.S.; Olah, G.; Verin, A.D. Molecular characterization of myosin phosphatase in endothelium (2012), J. Cell. Physiol., 227, 1701-1708.
[Khasnis 2014] Khasnis, M.; Nakatomi, A.; Gumpper, K.; Eto, M. Reconstituted human myosin light chain phosphatase reveals distinct roles of two inhibitory phosphorylation sites of the regulatory subunit, MYPT1 (2014), Biochemistry, 53, 2701-2709.
[Majumder 2012] Majumder, P.; Aranjuez, G.; Amick, J.; McDonald, J.A. Par-1 controls myosin-II activity through myosin phosphatase to regulate border cell migration (2012), Curr. Biol., 22, 363-372.
[Qiao 2014] Qiao, Y.N.; He, W.Q.; Chen, C.P.; Zhang, C.H.; Zhao, W.; Wang, P.; Zhang, L.; Wu, Y.Z.; Yang, X.; Peng, Y.J.; Gao, J.M.; Kamm, K.E.; Stull, J.T.; Zhu, M.S. Myosin phosphatase target subunit 1 (MYPT1) regulates the contraction and relaxation of vascular smooth muscle and maintains blood pressure (2014), J. Biol. Chem., 289, 22512-22523.
[Iwasaki 2013] Iwasaki, T.; Katayama, T.; Kohama, K.; Endo, Y.; Sawasaki, T. Myosin phosphatase is inactivated by caspase-3 cleavage and phosphorylation of myosin phosphatase targeting subunit 1 during apoptosis (2013), Mol. Biol. Cell, 24, 748-756.
[Jayashankar 2013] Jayashankar, V.; Nguyen, M.J.; Carr, B.W.; Zheng, D.C.; Rosales, J.B.; Rosales, J.B.; Weiser, D.C. Protein phosphatase 1 beta paralogs encode the zebrafish myosin phosphatase catalytic subunit (2013), PLoS ONE, 8, e75766.
[Shibata 2015] Shibata, K.; Sakai, H.; Huang, Q.; Kamata, H.; Chiba, Y.; Misawa, M.; Ikebe, R.; Ikebe, M. Rac1 regulates myosin II phosphorylation through regulation of myosin light chain phosphatase (2015), J. Cell. Physiol., 230, 1352-1364 .
[Chen 2015] Chen, C.; Chen, X.; Qiao, Y.; Wang, P.; He, W.; Zhang, C.; Zhao, W.; Gao, Y.; Chen, C.; Tao, T.; Sun, J.; Wang, Y.; Gao, N.; Kamm, K.; Stull, J.; Zhu, M. In vivo roles for myosin phosphatase targeting subunit-1 phosphorylation sites T694 and T852 in bladder smooth muscle contraction (2015), J. Physiol., 593, 681-700 .
[Zheng 2015] Zheng, X.; Heaps, C.; Fisher, S. Myosin phosphatase isoforms and related transcripts in the pig coronary circulation and effects of exercise and chronic occlusion (2015), Microvasc. Res., 98, 166-171 .
[Valencia-Exposito 2016] Valencia-Exposito, A.; Grosheva, I.; Miguez, D.G.; Gonzalez-Reyes, A.; Martin-Bermudo, M.D. Myosin light-chain phosphatase regulates basal actomyosin oscillations during morphogenesis (2016), Nat. Commun., 7, 10746 .